Caption: Graphical summary of pathways driving lamellipodia formation versus LLS formation. The canonical pathway leading to lamellipodia formation (black arrows) in cells involves active Rac GTPase (green) signaling to recruit and activate the pentameric WRC, which in turn activates the heptameric Arp2/3 complex, the major actin nucleator in lamellipodia (black arrows). In the absence of WRC, cells cannot activate Arp2/3 complex by canonical, WRC-mediated activation (crossed-out WRC), yet are able to form LLS, at least in specific conditions (for example upon activation of Cdc42, blue), challenging the classical paradigm of lamellipodia formation. LLS formation (red arrows) also involves Arp2/3 complex, which downstream of Cdc42 is activated by N-WASP but not Rac (crossed-out gray arrow). However, despite Cdc42 operating through N-WASP, LLS formation still requires Rac activity in a pathway that remains to be established (red line and question mark). Aside from this, Rac and Cdc42 GTPases may also undergo significant crosstalk (black dashed line), which also requires further specification. Note that the pathway leading to LLS formation is less efficient than the classical, WRC-driven pathway, and this manifests as (1) lower overall frequency of formation, (2) reduced F-actin density and (3) reduced actin network width (see representative images and Table S1). This may be due, at least in part, to the absence of the Ena/VASP family of actin polymerases in LLS, which is prominent, however, in lamellipodia (left). Aside from WRC and Ena/VASP, LLS harbor all canonical lamellipodial factors tested (red list on the bottom right). Representative images show F-actin staining (using fluorescent phalloidin) for a wild-type B16-F1 cell on the left, and a Nap1/Hem1 double KO cell on the right.
Paper: Lamellipodia-like actin networks in cells lacking WAVE regulatory complex. Frieda Kage, et al. J Cell Sci. 2022 Aug 1;135(15):jcs260364. PMC9511706, F8
Pathway figure: Lamellipodia-like actin networks in cells lacking WAVE regulatory complex
